ZNF366 (zinc finger protein 366)
Homo sapiens, CollecTRI2

Regulator class: DNA-binding transcription factor
Content: signed links from curated resources and from text mining of abstracts (ExTRI2); counts in brackets are statements of an increase or a decrease

Activated targets (2):
- FGFR1 (fibroblast growth factor receptor 1): ExTRI2; PMID 32422143
- IFNG (interferon gamma): ExTRI2; PMID 29988341

Repressed targets (6):
- DUSP4 (dual specificity phosphatase 4): ExTRI2; PMID 29988341
- IL10 (interleukin 10): ExTRI2 (1 up, 7 down); PMID 29988341, 26170389, 22615205
- PGR (progesterone receptor): ExTRI2; PMID 23440419
- TSC22D3 (TSC22 domain family member 3): ExTRI2 (0 up, 3 down); PMID 23440419, 26170389
- ESR1 (estrogen receptor 1): ExTRI2 (0 up, 2 down); PMID 25663546, 17085477
- IL12B (interleukin 12B): ExTRI2; PMID 22615205

Targets with no sign in the literature, given a positive sign by the database's default rules (7):
- CDKN2B (cyclin dependent kinase inhibitor 2B): ExTRI2; PMID 25663546
- SPNS1 (SPNS lysolipid transporter 1, lysophospholipid): ExTRI2; PMID 22473304
- NR3C1 (nuclear receptor subfamily 3 group C member 1): ExTRI2; PMID 23440419
- VDR (vitamin D receptor): ExTRI2; PMID 22473304
- RELA (RELA proto-oncogene, NF-kB subunit): ExTRI2; PMID 26170389
- AR (androgen receptor): ExTRI2; PMID 22473304
- IRF8 (interferon regulatory factor 8): ExTRI2; PMID 33811060
